# ASPG
Type: protein
Organism: Homo sapiens
Identifier: Q86U10
Protein name: 60 kDa lysophospholipase

Targets:
1. ASPG up-regulates the quantity of L-aspartate(1-) (small molecule) by chemical modification. PMID 24657844
2. ASPG up-regulates the quantity of ammonia (small molecule) by chemical modification. PMID 24657844
3. ASPG down-regulates the quantity of L-asparagine zwitterion (small molecule) by chemical modification. PMID 24657844